Organism: Homo sapiens

Regulation collected from pathway and interaction resources:
AR (Androgen receptor) regulates transcription of [this gene product] [HTRIdb; PMID 20610535]
BTAF1 (TATA-binding protein-associated factor 172) represses transcription of [this gene product] [TRRUST; PMID 20627952]
FOXP3 (Forkhead box protein P3) regulates transcription of [this gene product] [HTRIdb; PMID 20554955]
NR2F1 (COUP transcription factor 1) represses transcription of [this gene product] [TRRUST, DoRothEA confidence D; PMID 22357705]
ZIC1 (Zinc finger protein ZIC 1) induces transcription of [this gene product] [ExTRI, NTNU.Curated; PMID 23284303]
hsa-miR-513a-5p targets the mRNA of [this gene product] [miRTarBase; PMID 24252134]
hsa-miR-513b-5p targets the mRNA of [this gene product] [miRTarBase; PMID 24252134]
hsa-miR-513c targets the mRNA of [this gene product] [miRTarBase; PMID 24252134]
Small molecules without a cited paper, each acts on [this gene product]: 53235510, 67462786, 71621331, 86705695 [CancerDrugsDB]
Binding partners, no direction known: DRAP1 [BioGRID, HINT, HPRD, IntAct, Lit-BM-17, SPIKE; PMID 26771498, 8972183, 11461703, 29997244, 31467278, 33961781, 37398436, 8608938, 8670811, 18692475, 31515488, 32814053, 34819669, 15574413, 18838386, 16713569]; NFIL3 [HPRD, SPIKE; PMID 8836190, 16189514]; NFYC [HuRI, SPIKE; PMID 20936779]; POLE3 [HPRD, HuRI, IntAct, SPIKE; PMID 16189514, 31515488, 32296183]; TBP [HINT, HPRD, SPIKE; PMID 11461703, 18838386, 35271311, 16713569]

Intercellular roles and location: intracellular

Target: DR1
Identifier: Q01658
Protein name: Protein Dr1